Pathway figure: Colony Stimulating Factor-1 and its Receptor in Gastrointestinal Malignant Tumors
Paper: Colony Stimulating Factor-1 and its Receptor in Gastrointestinal Malignant Tumors. Hong-wu Li, et al. J Cancer. 2021;12(23):7111-7119. PMC8558652, F3

Caption: Signaling pathway regulation mechanisms involved by CSF-1 and CSF-1R. CSF-1R binding to the CSF-1 ligand on the surface of cancer cells can activate multiple intracellular signaling pathways, including JAK-STAT, Wnt, MAPK, TGF-β signaling pathway, thus promoting tumor proliferation, invasion, metastasis, and angiogenesis.
